Characterised fungal biosynthetic genes: herqueinone (FunBGCs)

Organism: Penicillium herquei NRRL 1040

Genes, in cluster order
- phnF (AMP46756.1; 444 aa, +): DMATS-type prenyltransferase PhnF

References: PMID 26978228